notoamide C and D biosynthesis (MetaCyc pathway; reactions matched in BKMS-react)

- no enzyme assigned: notoamide S = notoamide E
   note: natural substrates
   ids: MetaCyc RXN-16108
-  (EC 1.14.13): notoamide E + NADPH + H+ + dioxygen = notoamide D + NADP+ + H2O
   note: natural substrates
   ids: MetaCyc RXN-16109
-  (EC 1.14.13): notoamide E + NADPH + H+ + dioxygen = notoamide C + NADP+ + H2O
   note: natural substrates
   ids: MetaCyc RXN-16110
Gene names in square brackets are Swiss-Prot proteins with that EC number.